EC 3.4.21.B59: granzyme H (BRENDA)
Reaction: cytotoxic chymotrypsin-like serine protease with preference for bulky and aromatic residues at the P1 position and acidic residues at the P3' and P4' sites
Class: Hydrolases > Acting on peptide bonds (peptidases) > Serine endopeptidases
Synonyms: Granzyme H, GrH

Ewen, C.L.; Kane, K.P.; Bleackley, R.C. Granzyme H induces cell death primarily via a Bcl-2-sensitive mitochondrial cell death pathway that does not require direct Bid activation (2013), Mol. Immunol., 54, 309-318.
Organisms: Homo sapiens
Protein: GZMH (P20718)
Natural substrates and products: DFF45 protein + H2O -> ?
Substrates and products: DFF45 protein + H2O -> ? (GrH directly processes DFF45/ICAD to cleavage products of 30 kDa and 15 kDa); granzyme H does not efficiently process Bid
Metals and ions: Mg2+ (required)
Function: Bid is not required for enzyme-mediated cell death; physiological function (the enzyme induces cell death primarily via a Bcl-2-sensitive mitochondrial cell death pathway that does not require direct Bid activation, overview. Neither the apoptosome nor caspase-3 is essential to the induction of GrH-mediated cell death. The enzyme might have pro-apoptotic activity that might be distinct from that of granzyme B and FasL, which can be relevant when Fas/FasL or granzyme B activity or death pathways are impaired. Direct processing of DFF45 by the enzyme may be leading to DNA damage. The enzyme inhibits caspase-3 activation)
Localisation: extracellular; mitochondrion
Source tissue: JURKAT cell; MCF-7 cell; natural killer cell; serum; T-lymphocyte
Post-translational modification: proteolytic modification (granzyme H is a serine protease, initially produced as a zymogen that requires the activity of granule-resident cathepsin C to become active. Cell death in cytotoxic potential of the enzyme with replication-deficient adenovirus 5 in target cells, i.e. K562 cells, Jurkat cells, and EBV-transformed B cell line RPMI-8866,the enzyme is less effective against tumor cells. Enzyme GrH induces cytochrome C loss from the mitochondrial intermembrane space. Similar to cytochrome C, SMAC/DIABLO is also observed to undergo translocation from the mitochondria to the cytosol after treatment with the enzyme)
Variants: S202A (inactive mutant)
pH optimum: 7.5 (assay at)
Temperature optimum: 37 °C (assay at)
Cloning: recombinant expression of enzymatically active enzyme in RBL-2H3 granules
Purification: isolation of enzymatically active recombinant wild-type enzyme and of inactive mutant S202A from RBL-2H3 granules
Names used: Granzyme H; GrH

Dencker, M.; Björgell, O.; Hlebowicz, J. Effect of food intake on 92 oncological biomarkers by the Proseek Oncology II panel (2019), BMC Res. Notes, 12, 199 .
Organisms: Homo sapiens
Protein: GZMH (P20718)
Source tissue: blood
Application: diagnostics (oncological biomarker. Slightly (13%) increases after food intake)